Pathway figure: Ferroptosis and musculoskeletal diseases: “Iron Maiden” cell death may be a promising therapeutic target
Paper: Ferroptosis and musculoskeletal diseases: “Iron Maiden” cell death may be a promising therapeutic target. Yili Zhang, et al. Front Immunol. 2022;13:972753. PMC9595130, F3
Text mining of the figure suggests these Homo sapiens genes: FTH1, NCOA4, BECN1, BAP1, SLC7A11, HSPA5, GCH1, GSS, GPX4, SLC3A2, ATF3, SIRT3, TPD52, POR, ACSL3, ACSL4, LPCAT3

Caption: Ferroptosis regulatory pathways. The regulatory pathways of ferroptosis can be roughly classified into three types. The first involves iron metabolism, including the regulation of ferritin degradation by NCOA4. The second is the GSH/GPX4 pathway, which includes system xc inhibition, the transsulfuration pathway, and the glutamine pathway. The third is lipid metabolism, including ACSL4, ACSL3, and LPCAT3, which are related to lipid regulation and ferroptosis. In addition, FSP1 inhibits ferroptosis independently of GSH, and the BH4–GCH1 axis effectively inhibits lipid peroxidation and thereby defends against ferroptosis. Abbreviations: TF, transferrin; FTH1, ferritin heavy chain 1; DFO, defetoxamine; LIP, labile iron pool; NCOA4, nuclear receptor coactivator 4; FPN, ferroportin; SLC11A2/DMT1, divalent metal transporter 1; STEAP3, six-transmembrane epithelial antigen of prostate 3; NRF2, NF-E2–related factor 2; SLC7A11, solute carrier family 7 member 11; SLC3A2, solute carrier family 3 member 2; system xc-, the cystine/glutamate antiporter system; Slc39a14, the zinc transporter Zip14; BECN1, beclin 1; BAP1, BRCA-1–associated protein; ATF3, recombinant activating transcription factor 3; GCS, glutamylcysteine synthetase; GSS, recombinant glutathione synthetase; TCA, tricarboxylic acid; OXPHOS, oxidative phosphorylation; GPX4, glutathione peroxidase 4; GSH, glutathione; HSPA5, heat shock protein A5; HSP90, heat shock protein 90; RSL3, RAS-selective-lethal-3; FINO2, an endoperoxide-containing 1,2-dioxolane; FIN56, ferroptosis-inducing 56; SIRT3, sirtuin 3; TPD52, tumor protein D52; Fer-1, ferrostatin-1; Lip-1, liproxstatin-1; FSP1, ferroptosis suppressor protein 1; AIFM2, apoptosis-inducing factor mitochondria-associated 2; BH4, tetrahydrobiopterin; GCH1, GTP cyclohydrolase-1; PL-PUFA-OOH, lipid peroxides; POR, NADPH-cytochrome P450 reductase; LOXs, lipoxygenases; PUFA, polyunsaturated fatty acid; MUFA, monounsaturated fatty acid; PL-PUFA, phospholipid-bound polyunsaturated fatty acids; ACSL4, acyl-coenzyme A synthetase long-chain family member 4; LPCAT3, lysophosphatidylcholine acyltransferase 3; ACC, acetyl CoA carboxylase; AMPK, AMP-activated protein kinase.
